PHOX2B (paired like homeobox 2B)
Homo sapiens, CollecTRI2

Regulator class: DNA-binding transcription factor
Content: signed links from curated resources and from text mining of abstracts (ExTRI2); counts in brackets are statements of an increase or a decrease

Activated targets (17):
- DBH (dopamine beta-hydroxylase): ExTRI2, TRRUST, TFactS, GOA, GEREDB (20 up, 1 down); PMID 11034547, 16280598, 15888479, 19573018, 10395798, 9798905, 22922260, 18275850 and 9 more
- DLK1 (delta like non-canonical Notch ligand 1): ExTRI2; PMID 30144579
- TH (tyrosine hydroxylase): ExTRI2 (3 up, 0 down); PMID 14627719, 9798905, 10736201, 16021468, 10230790
- GLP1R (glucagon like peptide 1 receptor): ExTRI2; PMID 31189118
- GDNF (glial cell derived neurotrophic factor): ExTRI2; PMID 10360575
- ISL1 (ISL LIM homeobox 1): ExTRI2, GEREDB (2 up, 0 down); PMID 12399315, 23648511
- PHOX2A (paired like homeobox 2A): ExTRI2, TRRUST, TFactS, NTNU Curated, Pavlidis2021 (3 up, 0 down); PMID 15888479, 20100814, 11549713, 11752063, 19212675, 23103552, 20957039
- RET (ret proto-oncogene): ExTRI2, Pavlidis2021 (6 up, 1 down); PMID 16127999, 10360575, 19853745, 21677782, 28433712, 12631670, 31019703
- NKX6-1 (NK6 homeobox 1): ExTRI2; PMID 12399315
- TLX2 (T cell leukemia homeobox 2): ExTRI2, TRRUST, TFactS, GEREDB (7 up, 1 down); PMID 16402914, 20044949, 17505528, 23103552
- HAND2 (heart and neural crest derivatives expressed 2): ExTRI2 (2 up, 0 down); PMID 10952904, 16280598
- KCNQ2 (potassium voltage-gated channel subfamily Q member 2): ExTRI2; PMID 38052789
- ALK (ALK receptor tyrosine kinase): ExTRI2, TRRUST, GEREDB (3 up, 0 down); PMID 20957039, 34771690, 25882494
- SMAD9 (SMAD family member 9): ExTRI2; PMID 36539767
- PHOX2B (paired like homeobox 2B): HTRI, TFactS, GOA; PMID 16144830, 20100814
- ASCL1 (achaete-scute family bHLH transcription factor 1): ExTRI2; PMID 10360575, 31819055
- SLC6A2 (solute carrier family 6 member 2): GOA; PMID 19573018

Repressed targets (11):
- FOS (Fos proto-oncogene, AP-1 transcription factor subunit): ExTRI2, NTNU Curated (1 up, 1 down); PMID 10395798, 21839147
- NKX6-2 (NK6 homeobox 2): ExTRI2; PMID 12399315
- MSX1 (msh homeobox 1): ExTRI2, TRRUST (0 up, 2 down); PMID 18201699
- NKX2-2 (NK2 homeobox 2): ExTRI2; PMID 18506029
- SFRP1 (secreted frizzled related protein 1): ExTRI2; PMID 18565209
- ID2 (inhibitor of DNA binding 2): ExTRI2; PMID 12399315
- HES5 (hes family bHLH transcription factor 5): ExTRI2; PMID 12399315
- OLIG2 (oligodendrocyte transcription factor 2): ExTRI2, GEREDB (0 up, 2 down); PMID 12399315
- PAX6 (paired box 6): ExTRI2, GEREDB (0 up, 2 down); PMID 12399315
- SOX13 (SRY-box transcription factor 13): ExTRI2; PMID 18565209
- NTRK2 (neurotrophic receptor tyrosine kinase 2): ExTRI2; PMID 30691513

Targets with no sign in the literature, given a positive sign by the database's default rules (10):
- ADM (adrenomedullin): ExTRI2; PMID 37576155
- CALCA (calcitonin related polypeptide alpha): ExTRI2; PMID 10536054
- CBLB (Cbl proto-oncogene B): ExTRI2; PMID 37576155
- FAM13A-AS1 (FAM13A antisense RNA 1): ExTRI2; PMID 37330023
- GAP43 (growth associated protein 43): ExTRI2; PMID 18565209
- GATA3 (GATA binding protein 3): ExTRI2; PMID 23715162
- INSM1 (INSM transcriptional repressor 1): ExTRI2; PMID 19246490
- LIN28B (lin-28 RNA binding posttranscriptional regulator B): ExTRI2; PMID 34771690
- SOX10 (SRY-box transcription factor 10): ExTRI2; PMID 22922260
- TUBB2B (tubulin beta 2B class IIb): ExTRI2; PMID 31432180
